mmu-miR-325-3p
Mus musculus, miRTarBase

Content: experimentally tested microRNA to target interactions; genes are those of the organism named

Repressed targets with strong evidence (3):
- Ghrhr (growth hormone releasing hormone receptor): Luciferase reporter assay, qRT-PCR, Immunocytochemistry (ICC); PMID 32657474
- Arc (activity regulated cytoskeletal-associated protein): ChIP-seq, Luciferase reporter assay, qRT-PCR (site CACAGUCUUGCAGGGAGGACCUGAGAGGA); PMID 24531537
- Gsdmd (gasdermin D): Luciferase reporter assay, Western blotting, qRT-PCR (site AGGAGUUGGGAAAAC - UCAAUAAA); PMID 37578618

Weak evidence from HITS-CLIP, PMID 21258322 (4):
- Ephx3 (epoxide hydrolase 3)
- Esf1 (ESF1 nucleolar pre-rRNA processing protein homolog)
- Klk8 (kallikrein related-peptidase 8)
- Ppm1k (protein phosphatase 1K (PP2C domain containing))

Weak evidence from HITS-CLIP, PMID 23142080 (8):
Atp11b, Cd69, Epyc, Frem3, Gjb2, Hlf, Set, Wdr12

Weak evidence from HITS-CLIP, PMID 23597149 (2):
Mup13, Mup7

Weak evidence from HITS-CLIP, PMID 25083871 (10):
Gemin8, Hsd17b1, Kif1c, Krtap6-1, Prr11, Ptprd, Rinl, Stard6, Taok3, Trhr
